Dephospho-[[hydroxymethylglutaryl-CoA reductase (NADPH)]kinase]
KEGG compound C04816

[Reactions]
* ATP + Dephospho-[[hydroxymethylglutaryl-CoA reductase (NADPH)]kinase] <=> ADP + [[Hydroxymethylglutaryl-CoA reductase (NADPH)]kinase] (R04589, EC 2.7.11.3)

[Cross-references]
* PubChem: 7378
